# cd1
Organism: Homo sapiens
Source: Almen2009, functional category of intercellular communication
Parent category: receptor

Members (3):
CD1A, CD1C, CD1E